One subsystem of iLJ478, a genome-scale metabolic model of Thermotoga maritima MSB8: 11 reactions and 9 genes.

reaction | equation | compartment | EC | gene rule | PMID
1-deoxy-D-xylulose 5-phosphate synthase | Glyceraldehyde 3-phosphate + H+ + Pyruvate => CO2 + 1-deoxy-D-xylulose 5-phosphate | cytosol | 2.2.1.7 | TM1770 | -
1-deoxy-D-xylulose reductoisomerase | 1-deoxy-D-xylulose 5-phosphate + H+ + NADPH <=> 2-C-methyl-D-erythritol 4-phosphate + NADP+ | cytosol | 1.1.1.267 | TM0889 | -
2-C-methyl-D-erythritol 4-phosphate cytidylyltransferase | 2-C-methyl-D-erythritol 4-phosphate + CTP + H+ => 4-(cytidine 5'-diphospho)-2-C-methyl-D-erythritol + Diphosphate | cytosol | 2.7.7.60 | TM1393 | -
4-(cytidine 5'-diphospho)-2-C-methyl-D-erythritol kinase | 4-(cytidine 5'-diphospho)-2-C-methyl-D-erythritol + ATP => 2-phospho-4-(cytidine 5'-diphospho)-2-C-methyl-D-erythritol + ADP + H+ | cytosol | 2.7.1.148 | TM1383 | -
2-C-methyl-D-erythritol 2,4-cyclodiphosphate synthase | 2-phospho-4-(cytidine 5'-diphospho)-2-C-methyl-D-erythritol => 2-C-methyl-D-erythritol 2,4-cyclodiphosphate + CMP | cytosol | 4.6.1.12 | TM0647 | -
2C-methyl-D-erythritol 2,4 cyclodiphosphate dehydratase | 2-C-methyl-D-erythritol 2,4-cyclodiphosphate + NADH => 1-hydroxy-2-methyl-2-(E)-butenyl 4-diphosphate + H2O + NAD+ | cytosol | - | ispG | -
1-hydroxy-2-methyl-2-(E)-butenyl 4-diphosphate reductase (ipdp) | 1-hydroxy-2-methyl-2-(E)-butenyl 4-diphosphate + H+ + NADH => H2O + Isopentenyl diphosphate + NAD+ | cytosol | 1.17.1.2 | TM1444 | -
Dimethylallyltranstransferase | Dimethylallyl diphosphate + Isopentenyl diphosphate => Geranyl diphosphate + Diphosphate | cytosol | 2.5.1.1 | TM0161 | -
Geranyltranstransferase | Geranyl diphosphate + Isopentenyl diphosphate => Farnesyl diphosphate + Diphosphate | cytosol | 2.5.1.10 | TM0161 | -
Octaprenyl pyrophosphate synthase | Farnesyl diphosphate + 5 Isopentenyl diphosphate => All-trans-Octaprenyl diphosphate + 5 Diphosphate | cytosol | 2.5.1.90 | TM1535 | -
Isopentenyl-diphosphate D-isomerase | Isopentenyl diphosphate <=> Dimethylallyl diphosphate | cytosol | 5.3.3.2 | - | -

Subsystem: Terpenoid biosynthesis